Organism: Encephalitozoon cuniculi (strain GB-M1) (Microsporidian parasite)

Member: Dehydrodolichyl diphosphate synthase, gene RER2 (ECU09_1870), UniProt Q8SQJ8, EC 2.5.1.-
  Location: Endoplasmic reticulum membrane; Peripheral membrane protein
  Function: Cis-prenyl transferase that adds multiple copies of isopentenyl pyrophosphate (IPP) to farnesyl pyrophosphate (FPP) to produce dehydrodolichyl diphosphate (Dedol-PP).

Pathway: protein glycosylation (protein modification) in Encephalitozoon cuniculi (strain GB-M1) (Microsporidian parasite).
